# notch
Organism: Homo sapiens
Source: HPMR, functional category of intercellular communication
Parent category: receptor

Members (4):
- NOTCH1, NOTCH2, NOTCH3, NOTCH4